Set: AEROBIC_RESPIRATION_--_ELECTRON_DONOR_II
Species: Arabidopsis thaliana
Database: PlantGSEA
Description: aerobic respiration -- electron donor II
Collection: other

Genes (59):
- ATMG01280
- AT5G11770 (NADH-ubiquinone oxidoreductase 20 kDa subunit)
- EMB1467 (NADH-ubiquinone dehydrogenase)
- AT2G33220 (GRIM-19 protein)
- SDH6 (succinate dehydrogenase subunit)
- COX10 (cytochrome c oxidase 10)
- AT1G49140 (NADH dehydrogenase ubiquinone 1 beta subcomplex subunit 10-B-like protein (Complex I subunit NDUFS6))
- GAMMA CAL2 (gamma carbonic anhydrase-like 2)
- ndhJ (NADH dehydrogenase subunit J)
- ATMG00285
- ATMG00070
- AT4G02580 (NADH-ubiquinone oxidoreductase 24 kDa subunit)
- GAMMA CA3 (gamma carbonic anhydrase 3)
- AT2G02050 (NADH-ubiquinone oxidoreductase B18 subunit)
- AT1G80230 (Rubredoxin-like superfamily protein)
- SDH8 (succinate dehydrogenase subunit)
- AT5G13440 (Ubiquinol-cytochrome C reductase iron-sulfur subunit)
- SDH2-2 (succinate dehydrogenase 2-2)
- AT5G57815 (Cytochrome c oxidase, subunit Vib family protein)
- AT2G07687 (Cytochrome c oxidase, subunit III)
- ndhI (NADH dehydrogenase subunit I)
- SDH7 (succinate dehydrogenase subunit)
- SDH3-2 (succinate dehydrogenase 3-2)
- COX6B (cytochrome C oxidase 6B)
- AT2G31490 (neuronal acetylcholine receptor subunit alpha-5)
- AT2G20360 (NAD(P)-binding Rossmann-fold superfamily protein)
- SDH1-2 (succinate dehydrogenase 1-2)
- AT3G03100 (NADH:ubiquinone oxidoreductase, 17.2kDa subunit)
- cox1 (cytochrome c oxidase subunit 1)
- SDH4 (succinate dehydrogenase subunit 4)
- AT2G42310 (ESSS subunit of NADH:ubiquinone oxidoreductase (complex I) protein)
- SDH5 (succinate dehydrogenase 5)
- AT3G08610 (NADH dehydrogenase ubiquinone 1 alpha subcomplex subunit)
- AT2G07727 (cytochrome b)
- SDH2-3 (succinate dehydrogenase 2-3)
- cox2 (cytochrome c oxidase subunit 2)
- SDH2-1 (succinate dehydrogenase 2-1)
- AT4G16450 (NADH-ubiquinone oxidoreductase)
- AT4G37830 (cytochrome c oxidase-like protein)
- AT2G27730 (copper ion binding protein)
- CI51 (51 kDa subunit of complex I)
- SDH1-1 (succinate dehydrogenase 1-1)
- AT3G57785 (ESSS subunit of NADH:ubiquinone oxidoreductase (complex I) protein)
- ATMG00730
- AT4G20150 (excitatory amino acid transporter)
- AT2G47690 (NADH-ubiquinone oxidoreductase-like protein)
- AT3G12260 (LYR family of Fe/S cluster biogenesis protein)
- GAMMA CA2 (gamma carbonic anhydrase 2)
- AT4G28060 (Cytochrome c oxidase, subunit Vib family protein)
- AT5G52840 (NADH-ubiquinone oxidoreductase-like protein)
- GAMMA CAL1 (gamma carbonic anhydrase like 1)
- nad7 (NADH dehydrogenase subunit 7)
- ATMG01320
- AT1G79010 (Alpha-helical ferredoxin)
- ATMG00220
- AT1G16700 (Alpha-helical ferredoxin)
- AT3G15640 (Rubredoxin-like superfamily protein)
- AT2G47380 (Cytochrome c oxidase subunit Vc family protein)
- FRO1 (ferric reduction oxidase 1)
